Reaction: NADH + ROOH = ROH + NAD(+) + H2O
Not balanced or not checked.
Compounds:
- NADH (MNXM10; chebi:57945), C21H27N7O14P2, charge -2, SMILES NC(=O)C1=CN([C@@H]2O[C@H](COP(=O)([O-])OP(=O)([O-])OC[C@H]3O[C@@H](N4C=NC5=C4N=CN=C5N)[C@H](O)[C@@H]3O)[C@@H](O)[C@H]2O)C=CC1
- ROOH (MNXM730050; keggC:C15498), H4O2*, charge 0, SMILES [H]OO[*]([H])([H])[H]
- ROH (MNXM162349; keggC:C01335), H4O*, charge 0, SMILES [H]O[*]([H])([H])[H]
- NAD(+) (MNXM8; chebi:57540), C21H26N7O14P2, charge -1, SMILES NC(=O)C1=CC=C[N+]([C@@H]2O[C@H](COP(=O)([O-])OP(=O)([O-])OC[C@H]3O[C@@H](N4C=NC5=C4N=CN=C5N)[C@H](O)[C@@H]3O)[C@@H](O)[C@H]2O)=C1
- H2O (WATER; mnx:WATER), H2O, charge 0, SMILES [H]O[H]

The same reaction in each source database:
- KEGG: NADH + ROOH + H+ <=> NAD+ + H2O + ROH

Names: NADH:hydroperoxide oxidoreductase; NADH-dependent peroxiredoxin
EC numbers: 1.11.1.26 (NADH-dependent peroxiredoxin)
Source identifiers: KEGG R12579
MetaNetX MNXR192716
